PpGpp biosynthesis in Escherichia coli O157:H7

Class: Purine metabolism

Sub-pathway: ppGpp from GDP
Step 1 of 1: Guanosine-3',5'-bis(diphosphate) 3'-pyrophosphohydrolase, gene spoT (Z5076), UniProt P0AG25, EC 3.1.7.2
  guanosine 3',5'-bis(diphosphate) + H2O = GDP + diphosphate + H(+) [RHEA:14253]
  Cofactors: Mn(2+)

Sub-pathway: ppGpp from GTP
Step 1 of 2: GTP pyrophosphokinase, gene relA (Z4099), UniProt P0AG22, EC 2.7.6.5
  GTP + ATP = guanosine 3'-diphosphate 5'-triphosphate + AMP [RHEA:22088]
Step 2 of 2: Guanosine-5'-triphosphate,3'-diphosphate pyrophosphatase, gene gppA (Z5289), UniProt Q8XAT5, EC 3.6.1.40
  guanosine 3'-diphosphate 5'-triphosphate + H2O = guanosine 3',5'-bis(diphosphate) + phosphate + H(+) [RHEA:13073]
  Function: Catalyzes the conversion of pppGpp to ppGpp. Guanosine pentaphosphate (pppGpp) is a cytoplasmic signaling molecule which together with ppGpp controls the 'stringent response', an adaptive process that allows bacteria to respond to amino acid starvation, resulting in the coordinated regulation of numerous cellular activities.
  Evidence for the pathway: by sequence model
